N-acetyl-L-cysteine(out) + L-glutamate(in) = N-acetyl-L-cysteine(in) + L-glutamate(out)
Rhea reaction RHEA:74567

Left side:
- N-acetyl-L-cysteine [N-acetyl-L-cysteinate] (outside): CHEBI:78236; formula C5H8NO3S, charge -1; SMILES CC(=O)N[C@@H](CS)C(=O)[O-]
- L-glutamate [L-glutamate(1−)] (inside): CHEBI:29985; formula C5H8NO4, charge -1; SMILES [NH3+][C@@H](CCC(=O)[O-])C(=O)[O-]
Right side:
- N-acetyl-L-cysteine [N-acetyl-L-cysteinate] (inside): CHEBI:78236; formula C5H8NO3S, charge -1; SMILES CC(=O)N[C@@H](CS)C(=O)[O-]
- L-glutamate [L-glutamate(1−)] (outside): CHEBI:29985; formula C5H8NO4, charge -1; SMILES [NH3+][C@@H](CCC(=O)[O-])C(=O)[O-]
Reaction SMILES (left to right): CC(=O)N[C@@H](CS)C(=O)[O-].[NH3+][C@@H](CCC(=O)[O-])C(=O)[O-]>>CC(=O)N[C@@H](CS)C(=O)[O-].[NH3+][C@@H](CCC(=O)[O-])C(=O)[O-]
Status: approved, transport across a membrane, chemically balanced.

Enzymes curated in Swiss-Prot (3 proteins, 3 organisms):
- Homo sapiens (Human): SLC7A11, Cystine/glutamate transporter (Q9UPY5; experimental; PMID:34120018)
- Mus musculus (Mouse): Slc7a11, Cystine/glutamate transporter (Q9WTR6; by similarity)
- Pongo abelii (Sumatran orangutan) (Pongo pygmaeus abelii): SLC7A11, Cystine/glutamate transporter (Q5RAG7; by similarity)

Literature: PMID:34120018
